Relations of Homo sapiens SPAST in Comparative Toxicogenomics Database, through Pathway Commons
Pathway Commons computed the links between genes from records about chemicals. Many just mean that two genes share a chemical or a treatment in the cited papers.

SPAST has its expression controlled by NOG [PMID 27188386].
SPAST has its state changed by AQP7 [PMID 11972053, 32406909]; AQP9 [PMID 11972053, 19341753, 32406909]; AS3MT [PMID 28537708, 32406909]; CTSL [PMID 23968587, 32406909]; GSTO1 [PMID 16930657, 32406909]; PNP [PMID 12928150, 19248796, 32406909]; SLCO1B1 [PMID 16479312, 32406909].
SPAST is affected by (-)-epigallocatechin 3-gallate [PMID 22079256]; 2-methylcholine [PMID 21179406]; CH-223191 [PMID 28655636]; FR900359 [PMID 37730182]; Gold [PMID 25523186]; Lactic Acid [PMID 30851411]; N(alpha)-methyl-L-tryptophan [PMID 31054353]; arachidonic acid [PMID 16704987]; aristolochic acid A [PMID 33212167]; arsenite(3-) [PMID 32406909]; caffeine [PMID 35688186]; cobalt dichloride [PMID 19376846]; crocidolite asbestos [PMID 29523930]; dorsomorphin [PMID 27188386]; doxorubicin [PMID 29803840]; hexadecanoic acid [PMID 28073184]; hydrogen peroxide [PMID 21179406]; ivermectin [PMID 32959892]; nickel atom [PMID 23195993]; paracetamol [PMID 22230336]; potassium chromate [PMID 22079256]; quercetin [PMID 21632981]; sarin [PMID 19522546]; sunitinib [PMID 31533062]; triacsin C [PMID 16704987].
SPAST is affected by trichostatin A [PMID 24935251, 26272509, 27188386]; valproic acid [PMID 23179753, 24383497, 25979313, 26272509, 27188386, 28001369].
SPAST is in a complex with G3BP1.